Reaction: H(+) [side 1] + ADP [side 1] + 7-[2,6-dimethyl-8-(2-methyl-1-oxobutoxy)-1,2,6,7,8,8a-hexahydronaphthalen-1-yl]-3,5-dihydroxyheptanoic acid [side 2] + phosphate [side 1] = ATP [side 1] + 7-[2,6-dimethyl-8-(2-methyl-1-oxobutoxy)-1,2,6,7,8,8a-hexahydronaphthalen-1-yl]-3,5-dihydroxyheptanoic acid [side 1] + H2O [side 1]
Mass and charge balanced. Transport between compartments.

The same reaction in each source database:
- BiGG: ADP C10H12N5O10P2 [cytosol] + H+ [cytosol] + Phosphate [cytosol] + Lovastatin-hydroxyacid form [extracellular] = ATP C10H12N5O13P3 [cytosol] + H2O H2O [cytosol] + Lovastatin-hydroxyacid form [cytosol]

Names: Efflux of lovastatin acid by P-gp from the enterocytes into lumen

Source identifiers: BiGG LVSTACIDtu
MetaNetX MNXR159478
